Pathway: NAD(+) biosynthesis
Organism: Limosilactobacillus fermentum (strain NBRC 3956 / LMG 18251) (Lactobacillus fermentum)

Class: Cofactor biosynthesis

Sub-pathway: NAD(+) from deamido-NAD(+) (ammonia route)
Step 1 of 1: NH(3)-dependent NAD(+) synthetase, gene nadE (LAF_0244), UniProt B2GA98, EC 6.3.1.5
  deamido-NAD(+) + NH4(+) + ATP = AMP + diphosphate + NAD(+) + H(+) [RHEA:21188]
  Function: Catalyzes the ATP-dependent amidation of deamido-NAD to form NAD. Uses ammonia as a nitrogen source.
  Evidence for the pathway: by sequence model
